MNXR122862: 3-hydroxy-cis-vaccenoyl-[acyl-carrier protein] dehydratase

Reaction: a (2E,11Z)-octadeca-2,11-dienoyl-[acp] (MNXM11119) + H2O (WATER) = a (3R,11Z)-3-hydroxyoctadec-11-enoyl-[acp] (MNXM12841)
Mass and charge balanced.
Compounds:
- a (2E,11Z)-octadeca-2,11-dienoyl-[acp] (MNXM11119; metacycM:cis-vaccen-2-enoyl-ACPs), C32H55N3O9PS*2, charge -1, SMILES [*]N[C@@H](COP(=O)([O-])OCC(C)(C)[C@@H](O)C(=O)NCCC(=O)NCCSC(=O)/C=C/CCCCCCC/C=C\CCCCCC)C([*])=O
- H2O (WATER; mnx:WATER), H2O, charge 0, SMILES [H]O[H]
- a (3R,11Z)-3-hydroxyoctadec-11-enoyl-[acp] (MNXM12841; metacycM:R-3-hydroxy-cis-vaccenoyl-ACPs), C32H57N3O10PS*2, charge -1, SMILES [*]N[C@@H](COP(=O)([O-])OCC(C)(C)[C@@H](O)C(=O)NCCC(=O)NCCSC(=O)C[C@H](O)CCCCCCC/C=C\CCCCCC)C([*])=O
EC numbers: 4.2.1.59 (3-hydroxyacyl-[acyl-carrier-protein] dehydratase); 4.2.1.61 (Transferred entry: 4.2.1.59)

The same reaction in each source database:
- MetaCyc RXN-9557 (3-hydroxy-cis-vaccenoyl-[acyl-carrier protein] dehydratase): a (3R,11Z)-3-hydroxyoctadec-11-enoyl-[acp] => a (2E,11Z)-octadeca-2,11-dienoyl-[acp] + H2O
- ModelSEED rxn25662 (3-hydroxy-cis-vaccenoyl-[acyl-carrier protein] dehydratase; RXN-9557.c): R-3-hydroxy-cis-vaccenoyl-ACPs = H2O + a cis-vaccen-2-enoyl-[acp]
